MNXR157506: GABA Transport by Bgt

Reaction: 4-aminobutanoate (MNXM192) [side 1] + Na(+) (MNXM27) [side 1] + chloride (MNXM735978) [side 1] = 4-aminobutanoate (MNXM192) [side 2] + Na(+) (MNXM27) [side 2] + chloride (MNXM735978) [side 2]
Mass and charge balanced. Transport between compartments.

The same reaction in each source database:
- BiGG GABABGTtc (GABA Transport by Bgt): 4-Aminobutanoate [cytosol] + Chloride [cytosol] + Sodium [cytosol] = 4-Aminobutanoate [extracellular] + Chloride [extracellular] + Sodium [extracellular]
- SABIO-RK 14844: Na+ [inside] + Cl- [inside] + 4-Aminobutanoate [inside] <=> Na+ [outside] + Cl- [outside] + 4-Aminobutanoate [outside]
- VMH GABABGTtc: Sodium [extracellular] + 4-Aminobutanoate [extracellular] + Chloride [extracellular] => Sodium [cytosol] + 4-Aminobutanoate [cytosol] + Chloride [cytosol]
